Exosc3: innate immunity interactions
Curated in InnateDB. Organism: Mus musculus.

Aicda physically associates with Exosc3 (physical association). anti bait coimmunoprecipitation, B cell, spleen, PMID 21255825